# yrhB

Organism: Escherichia coli K-12 MG1655
Source: RegulonDB 14.5
Location: 3584759-3585043, forward strand
Promoter sequences: the transcription start is the capital letter

Genes in order:
1. yrhB (b3446): putative heat shock chaperone

Transcription units:
- yrhB; activated by Nac. Weak evidence.
